Organism: Escherichia coli K-12
EC: 1.1.-.-

Reactions catalysed:
L-Lactic acid + oxidized electron acceptor => Reduced acceptor + Pyruvic acid
L-Lactic acid + oxidized electron acceptor => Pyruvic acid + reduced electron acceptor

Function:
Involved in catalytic activity. (S)-lactate + 2 ferricytochrome c = pyruvate + 2 ferrocytochrome c + 2 H(+).

Enzyme or complex: L-lactate dehydrogenase (L-lactate dehydrogenase [cytochrome], lldD, UniProt P33232)